A KEGG ortholog group

## Pathways
Circadian entrainment (map04713)

## Diseases
Nephrotic syndrome (H01657)

## Functional classification
KEGG Orthology (KO) > Brite Hierarchies > Protein families: genetic information processing > Membrane trafficking
Membrane trafficking > Endocytosis > Clathrin-mediated endocytosis > LDLR adaptor proteins

This ortholog is carboxyl-terminal PDZ ligand of neuronal nitric oxide synthase protein.
KEGG ortholog K16513
Symbol: NOS1AP, CAPON

## Genes in model organisms
Homo sapiens (human): NOS1AP
Mus musculus (house mouse): Nos1ap
Drosophila melanogaster (fruit fly): CG42673
Caenorhabditis elegans (nematode): dyc-1
Rattus norvegicus (rat): Nos1ap
Danio rerio (zebrafish): nos1apb, si:dkey-34e4.1

## References
Fang M et al. Dexras1: a G protein specifically coupled to neuronal nitric oxide synthase via CAPON. Neuron 28:183-93 (2000) PMID:11086993
Takahashi H et al. Mouse dexamethasone-induced RAS protein 1 gene is expressed in a circadian rhythmic manner in the suprachiasmatic nucleus. Brain Res Mol Brain Res 110:1-6 (2003) PMID:12573527
